Pathway figure: Diagram depicting a potential mechanism of interactions
Paper: Bactericidal/Permeability-Increasing Protein Improves Cognitive Impairment in Diabetic Mice via Blockade of the LPS-LBP-TLR4 Signaling Pathway. Qin Sun, et al. Front Physiol. 2020;11:718. PMC7905103, F5
Text mining of the figure suggests these Homo sapiens genes: LBP, BPI, TLR4, CD14

Caption: Diagram depicting a potential mechanism of interactions. BPI can alleviate cognitive impairment in diabetic mice by blocking the LPS-LBP-TLR4 signaling pathway. LPS was overexpressed and BPI was poorly expressed in diabetic mice with cognitive impairment. Exogenous LPS promotes inflammation, insulin resistance, and cognitive impairment in diabetic mice. Overexpression of BPI inhibited the LPS-LBP-TLR4 signaling pathway, thereby suppressing the NF-κB signaling pathway and ultimately reducing inflammation, insulin resistance, and cognitive impairment in diabetic mice.
